Possible Homo sapiens genes, matched automatically to the figure's text: IRAK1, IRAK4, MYD88, TLR2, TLR6, TLR5, TLR4, TRAF2, TRAF5, TRAF6, TAB2, TAB1, MKKS, IL6

Caption: IL-1β, TNF-α and TLR signalling pathways all converge at TAK1TAK1 is a central signalling molecule. IL-1β, TNF-α and TLR signalling pathways all result in TAK1 activation and transcription of pro-inflammatory mediators. A brief summary of each pathway is illustrated above. Both IL-1 and TLR signalling use MyD88 in order to activate TRAF6, which undergoes K63 polyubiquitination. In TNF-α signalling, TRAF2 or TRAF5 is K63 polyubiquitinated. Despite different TRAFs being activated, they all result in TAB1/2 activation, which recruits TAK1. Upon ubiquitination, TAK1 phosphorylates its downstream targets, the MKKs and IKKs, resulting in IL-6, IL-8 and TNFα production. TAK1’s central role in these three pathways makes it a prime candidate as a druggable target to reduce the overall inflammatory response in order to treat diseases characterized by chronic inflammation. AP-1: activator protein 1; IKK: IκB kinase; IRAK: interleukin-1 receptor-associated kinase; K63-UB: ubiquitination at lysine residue at 63rd position; LPS: lipopolysaccharide; MKK: MAPK kinase; MyD88: myeloid differentiation primary response gene 88; TAB: TAK1-binding protein; TAK1: transforming growth factor β activated kinase 1; TLR: toll-like receptor; TNFR: tumour necrosis factor receptor; TRADD: TNF receptor-associated death domain; TRAF: TNF receptor-associated factor.
Paper: Transforming growth factor β activated kinase 1: a potential therapeutic target for rheumatic diseases. Sabrina Fechtner, et al. Rheumatology (Oxford). 2017 Jul;56(7):1060-1068. PMC5850516, F ig . 1
Pathway figure: Transforming growth factor B activated kinase 1: a potential therapeutic target for rheumatic diseases
